Candidate Homo sapiens genes, from OCR of the figure and alias matching: ULK1, ULK2, UVRAG, MTOR, ATG7, ATG13, PROC

Caption: Autophagy pathway. Physiologically, activated mTOR phosphorylates Atg13 which, after dissociation by ULK1/2 complex, inhibits autophagy. On the contrary, in conditions of higher nutrients depletion or stress, or in the presence of rapamycin (inhibitor of mTOR pathway), autophagy is activated. When mTOR is inhibited, dephosphorylated Atg13 is activated and reassociates to ULK1/2 complex, inducing the phagophore formation. ULK1/2-Atg13 recruits PI3KC3 complex with Beclin-1, Vps34, AMBRA-1, and UVRAG, resulting in the initial steps of phagophore nucleation. Elongation process begins with the recruitment of cytosolic nascent pro-LC3 that is cleaved by Atg-7-activated Atg4 and transformed in the soluble cytosolic form LC3-I. In the next step, Atg4 transfers LC3-I to Atg3, triggering the lipid conjugation to PE (phosphatidylethanolamine), and converting the soluble form LC3-I into autophagic vesicle-associated form LC3-II. LC3-II is conjugated to the autophagosome membrane by mean Atg5 and Atg12 and regulates both the fusion of autophagosome to lysosome membranes and the degradation of cargo binding ubiquitinated proteins trapped by p62/SQSTM1.
Paper: Autophagy: A New Mechanism of Prosurvival and Drug Resistance in Multiple Myeloma. V. Desantis, et al. Transl Oncol. 2018 Dec;11(6):1350-1357. PMC6132177, F1
Pathway figure: Autophagy pathway
